(R)-pantothenate biosynthesis in Rhodopseudomonas palustris (strain BisB18)

Class: Cofactor biosynthesis

Sub-pathway: (R)-pantoate from 3-methyl-2-oxobutanoate
Step 1 of 2: 3-methyl-2-oxobutanoate hydroxymethyltransferase, gene panB (RPC_2276), UniProt Q215V6, EC 2.1.2.11
  (6R)-5,10-methylene-5,6,7,8-tetrahydrofolate + 3-methyl-2-oxobutanoate + H2O = 2-dehydropantoate + (6S)-5,6,7,8-tetrahydrofolate [RHEA:11824]
  Cofactors: Mg(2+)
  Location: Cytoplasm
  Function: Catalyzes the reversible reaction in which hydroxymethyl group from 5,10-methylenetetrahydrofolate is transferred onto alpha-ketoisovalerate to form ketopantoate.
  Evidence for the pathway: by sequence model

Sub-pathway: (R)-pantothenate from (R)-pantoate and beta-alanine
Step 1 of 1: Pantothenate synthetase, gene panC (RPC_3332), UniProt Q211R2, EC 6.3.2.1
  (R)-pantoate + beta-alanine + ATP = (R)-pantothenate + AMP + diphosphate + H(+) [RHEA:10912]
  Location: Cytoplasm
  Evidence for the pathway: by sequence model
